CT antigen family 45
Organism: Homo sapiens
Source: HGNC, mainclass

Members (9):
1. CT45A1, CT45A10, CT45A2, CT45A3, CT45A5, CT45A6, CT45A7, CT45A8, CT45A9